Kinetic measurements of one enzymatic reaction
Saccharopolyspora erythraea: dTDP-glucose 4,6-dehydratase (EC 4.2.1.46). Source: Purification of thymidine-diphospho-D-glucose 4,6-dehydratase from an erythromycin-producing strain of Saccharopolyspora erythraea by high resolution liquid chromatography (PMID 3170573).
  - forward direction; cofactor NAD+; pH 7.5, 37 °C; concentration(NAD+) 0.001 M, Vmax 7.222e-06 ± 3.056e-07 mol s^-1 g^-1, concentration(unknown compound) 0.01 to 0.025 mg/ml, Km(dTDPglucose) 3.39e-05 ± 5e-07 M, concentration(dTDPglucose) 0 to 0.001 M
Salmonella typhimurium: dTDP-glucose 4,6-dehydratase (EC 4.2.1.46), rfbB (P26391). Source: High level expression and purification of dthymidine diphospho-D-glucose 4,6-dehydratase (rfbB) from Salmonella serovar typhimurium LT2 (PMID 1993076).
  - forward direction; cofactor NAD+; recombinant; Vmax 0.0155 mol s^-1 g^-1, Km(dTDPglucose) 0.000427 M

Reaction: dTDPglucose <-> H2O + dTDP-4-dehydro-6-deoxy-D-glucose (SABIO-RK)
Pathways: Acarbose and validamycin biosynthesis; Amino sugar and nucleotide sugar metabolism; Biosynthesis of nucleotide sugars; Biosynthesis of secondary metabolites; Biosynthesis of vancomycin group antibiotics; Metabolic pathways; O-Antigen nucleotide sugar biosynthesis; Polyketide sugar unit biosynthesis; Streptomycin biosynthesis
KEGG Reaction: R06513
MetaNetX Reaction: MNXR146524
Rhea Reaction: 17221
MetaCyc Reaction: DTDPGLUCDEHYDRAT-RXN